Curated lipid reactions of one Mycobacterium tuberculosis H37Rv enzyme (SwissLipids):

1. H+ + dodecanoate + ATP => dodecanoyl-AMP + diphosphate (RHEA:43713)
2. hexadecanoate + ATP + H+ => diphosphate + hexadecanoyl-AMP (RHEA:43709)

Together, these records describe fadD9 (Carboxylic acid reductase, Q50631), Mycobacterium tuberculosis H37Rv.